An enzyme

This enzyme is Transferred to.
EC 1.98.1.1
